Organism: Homo sapiens

Regulation collected from pathway and interaction resources:
- FOXO1 (Forkhead box protein O1) represses transcription of [this gene product] [ExTRI, NTNU.Curated, TFactS, DoRothEA confidence D; PMID 17950246]

Intercellular roles and location: ecm, extracellular, ligand, secreted

Target: OSTN
Identifier: P61366
Protein name: Osteocrin